Receptor: Cdh9
Organism: Mus musculus
Protein name: Cadherin-9

Ligands in cell-cell communication lists:
1. Cdh6 (Cadherin-6): listed by ConnectomeDB2025, NicheNet v1; predicted; PMID 29742438
2. Cdh15 (Cadherin-15): listed by NicheNet v1; predicted
3. Cdh18: listed by NicheNet v1; predicted